A KEGG ortholog group

Functional classification
* KEGG Orthology (KO) > Brite Hierarchies > Protein families: genetic information processing > Membrane trafficking
* Membrane trafficking > Endosome - Golgi transport > Others > Others

This ortholog is Golgi apparatus membrane protein TVP18.
KEGG ortholog K26751
Symbol: TVP18

Genes in model organisms
* Saccharomyces cerevisiae (budding yeast): TVP18
* Schizosaccharomyces pombe (fission yeast): SPOM_SPBC32F12.12C

References
* Inadome H et al. Tvp38, Tvp23, Tvp18 and Tvp15: novel membrane proteins in the Tlg2-containing Golgi/endosome compartments of Saccharomyces cerevisiae. Exp Cell Res 313:688-97 (2007) PMID:17178117
